# rsfA

Organism: Bacillus subtilis 168
Source: DBTBS 4.1

Genes
Genes Synonyms Direction Genome position Function COG ID
rsfA ipa-92r + 3861437..3862213 COG1792M

Operon evidence: upstream and downsteam genes are in the opposite direction
Reference: Glaser P, et al. (1993)

Promoters

Binding factor Regulation Location Absolute position Binding seq.(cis-element) Experimental evidence
RsfA Negative ND ND ND Juan Wu L, et al. (2000): RG DB
SigF Promoter ND ND ND Juan Wu L, et al. (2000): RG DB OV
SigG Promoter ND ND ND Juan Wu L, et al. (2000): RG DB OV

Terminator

Terminator sequence Absolute position Position from stop codon Free energy [kcal/mol] Downstream of
AAAAATCCCAAAACGGGCAGCTGTTTTGGGATTTTCGCCATGTGCA
     >>>>>>>>>>>    <<<<<<<<<<<
3862224..3862249
11..36
-17.9
rsfA
